PdxR regulon
Ruminococcus lactaris ATCC 29176, RegPrecise 3

Biological process: Pyridoxine biosynthesis
Effector: Pyridoxal-5-phosphate
Regulator family: GntR/MocR
Regulator locus tag: RUMLAC_01873
Regulog: PdxR - Clostridia-3
Regulator type: Transcription factor
Size: 3 genes in 2 operons
Method: comparative genomics reconstruction; positions are relative to the first gene's start codon

Regulated operons:
- pdxS-pdxT. Site: TTCTGACCT-(15)-AATTGAATA-(8)-TAGTCACAA at -132 (score 10.4). Genes: pdxS (RUMLAC_01874): Pyridoxine biosynthesis glutamine amidotransferase, synthase subunit (EC 2.4.2.-); pdxT (RUMLAC_01875): Pyridoxine biosynthesis glutamine amidotransferase, glutaminase subunit (EC 2.4.2.-).
- pdxU. Site: ATCTGACCT-(15)-AATTGACCA-(8)-GGTTCACAT at -93 (score 8.8). Genes: pdxU (RUMLAC_01106): Substrate-specific component PdxU of predicted pyridoxin-related ECF transporter.
